Protein: Crtc2 (CREB regulated transcription coactivator 2)
Species: Mus musculus
Database: PhosphoSitePlus regulatory sites
Protein type: Transcription, coactivator/corepressor
UniProt: Q3U182

Modified sites with a known effect (10):
- S70 O-GlcNAc: RSSHYGGsLPNVNQI | domain TORC_N | function: activity, induced; molecular association, regulation; intracellular localization; phosphorylation | protein binding: 14-3-3 beta (disrupted) | note: inhibits phosphorylation of its own site | PMID 18323454
- S70 phosphorylation: RSSHYGGsLPNVNQI | domain TORC_N | function: molecular association, regulation; intracellular localization | process: transcription, altered | protein binding: 14-3-3 beta (induced) | PMID 18323454
- S136 phosphorylation: PYSPAYLsPPPESGW | function: molecular association, regulation; intracellular localization | process: transcription, induced | protein binding: SEC31A (disrupted) | note: binding to SEC31A inhibits SEC31A binding to SEC23A | PMID 33434948
- S171 O-GlcNAc: SALNRTSsDSALHTS | domain TORC_M | function: activity, induced; molecular association, regulation; intracellular localization; phosphorylation | protein binding: 14-3-3 beta (disrupted) | note: inhibits phosphorylation of its own site | PMID 18323454
- S171 phosphorylation: SALNRTSsDSALHTS | domain TORC_M | function: protein degradation; molecular association, regulation; enzymatic activity, inhibited; intracellular localization; activity, inhibited | process: carcinogenesis, inhibited; transcription, inhibited; signaling pathway regulation; transcription, altered | protein binding: 14-3-3 beta (induced); COP1 (effect not reported) | PMID 15454081; 16148943; 17805301; 18323454; 18626018; 19254569; 19543265; 20551288; 26342077; 29941929; 33127851
- S275 phosphorylation: PAMNTGGsLPDLTNL | domain TORC_M | function: molecular association, regulation; intracellular localization | process: carcinogenesis, inhibited; transcription, inhibited; transcription, altered | protein binding: 14-3-3 beta (induced) | PMID 18626018; 26342077; 29941929; 33127851
- S307 phosphorylation: PSLSGGNsTTNLTHT | domain TORC_M | function: intracellular localization | process: transcription, induced | PMID 20551288; 33127851
- S369 phosphorylation: PQLQGSHsHPSLPAS | function: molecular association, regulation | protein binding: 14-3-3 beta (induced) | PMID 18626018
- K628 ubiquitylation: DSSPGFSkEIAAALA | domain TORC_C | function: protein degradation | PMID 17805301
- K628 acetylation: DSSPGFSkEIAAALA | domain TORC_C | function: activity, induced; protein degradation; molecular association, regulation; ubiquitination | process: transcription, induced | protein binding: p300 (induced) | PMID 18849969
